Grm2 (MGI:MGI:1351339)
Organism: Mus musculus
Type: Gene Ontology causal activity model

Annotated activities:
- Grm2 has calcium channel regulator activity [PMID 11584003]
- Grm2 has group II metabotropic glutamate receptor activity [PMID 7965099]
- Grm2 acts causally upstream of or within cellular response to stress [PMID 29024663]
- Grm2 acts causally upstream of or within long-term synaptic depression (occurs in hippocampal mossy fiber to CA3 synapse; occurs in hippocampus CA3) [PMID 8662555]
- Grm2 acts causally upstream of or within intracellular glutamate homeostasis [PMID 29024663]
Other statements:
- Grm2 (located in neuron projection (part of neuron)) [PMID 12074840]